Organism: Mycobacteroides abscessus (strain ATCC 19977 / DSM 44196 / CCUG 20993 / CIP 104536 / JCM 13569 / NCTC 13031 / TMC 1543 / L948) (Mycobacterium abscessus)

Sub-pathway: 1-deoxy-D-xylulose 5-phosphate from D-glyceraldehyde 3-phosphate and pyruvate
Step 1 of 1: 1-deoxy-D-xylulose-5-phosphate synthase, gene dxs (MAB_2990c), UniProt B1MCU7, EC 2.2.1.7
  D-glyceraldehyde 3-phosphate + pyruvate + H(+) = 1-deoxy-D-xylulose 5-phosphate + CO2 [RHEA:12605]
  Cofactors: Mg(2+), thiamine diphosphate
  Evidence for the pathway: by sequence model

Pathway: 1-deoxy-D-xylulose 5-phosphate biosynthesis (metabolic intermediate biosynthesis) in Mycobacteroides abscessus (strain ATCC 19977 / DSM 44196 / CCUG 20993 / CIP 104536 / JCM 13569 / NCTC 13031 / TMC 1543 / L948) (Mycobacterium abscessus).
